APOM
Organism: Homo sapiens
Identifier: O95445
Protein name: Apolipoprotein M

Regulation collected from pathway and interaction resources:
- HNF1A (Hepatocyte nuclear factor 1-alpha) induces transcription of APOM [ExTRI, NTNU.Curated, TRRUST, DoRothEA confidence D; PMID 14633861, 21454713]
- AR (Androgen receptor) regulates transcription of APOM [HTRIdb; PMID 20610535]
- FOSB+JUN complex represses transcription of APOM [ExTRI, NTNU.Curated, TRRUST; PMID 21454713]
- FOSB+JUNB complex represses transcription of APOM [ExTRI, NTNU.Curated, TRRUST; PMID 21454713]
- FOSB+JUND complex represses transcription of APOM [ExTRI, NTNU.Curated, TRRUST; PMID 21454713]
- FOSL1+JUN complex represses transcription of APOM [ExTRI, NTNU.Curated, TRRUST; PMID 21454713]
- FOSL1+JUNB complex represses transcription of APOM [ExTRI, NTNU.Curated, TRRUST; PMID 21454713]
- FOSL1+JUND complex represses transcription of APOM [ExTRI, NTNU.Curated, TRRUST; PMID 21454713]
- FOSL2+JUN complex represses transcription of APOM [ExTRI, NTNU.Curated, TRRUST; PMID 21454713]
- FOSL2+JUNB complex represses transcription of APOM [ExTRI, NTNU.Curated, TRRUST; PMID 21454713]
- FOSL2+JUND complex represses transcription of APOM [ExTRI, NTNU.Curated, TRRUST; PMID 21454713]
- FOS+JUN complex represses transcription of APOM [ExTRI, NTNU.Curated, TRRUST; PMID 21454713]
- FOS+JUNB complex represses transcription of APOM [ExTRI, NTNU.Curated, TRRUST; PMID 21454713]
- FOS+JUND complex represses transcription of APOM [ExTRI, NTNU.Curated, TRRUST; PMID 21454713]
- FOXP3 (Forkhead box protein P3) regulates transcription of APOM [HTRIdb; PMID 20554955]
- JUN (Transcription factor Jun) represses transcription of APOM [ExTRI, NTNU.Curated, TRRUST, DoRothEA confidence D; PMID 21454713]
- JUN complex represses transcription of APOM [ExTRI, NTNU.Curated, TRRUST; PMID 21454713]
- JUNB complex represses transcription of APOM [ExTRI, NTNU.Curated, TRRUST; PMID 21454713]
- JUNB (Transcription factor JunB) represses transcription of APOM [ExTRI, NTNU.Curated, TRRUST, DoRothEA confidence D; PMID 21454713]
- JUNB+JUND complex represses transcription of APOM [ExTRI, NTNU.Curated, TRRUST; PMID 21454713]
- JUND complex represses transcription of APOM [ExTRI, NTNU.Curated, TRRUST; PMID 21454713]
- JUN+JUNB complex represses transcription of APOM [ExTRI, NTNU.Curated, TRRUST; PMID 21454713]
- JUN+JUND complex represses transcription of APOM [ExTRI, NTNU.Curated, TRRUST; PMID 21454713]
- NR4A2 (Nuclear receptor subfamily 4 group A member 2) induces transcription of APOM [TRRUST, DoRothEA confidence D; PMID 17977826]
- NR5A2 (Nuclear receptor subfamily 5 group A member 2) induces transcription of APOM [ExTRI, NTNU.Curated; PMID 17977826]
- Binding partners, no direction known: HGH1 [HPRD, SPIKE; PMID 16169070, 17145710]; KLF6 [HPRD, SPIKE; PMID 16169070]

Intercellular roles and location: ecm, extracellular, intracellular, secreted